# ArgR regulon

Organism: Blautia hansenii DSM 20583
Source: RegPrecise 3
Regulator type: Transcription factor
Regulation mode: repressor (activator)
Size: 8 genes in 3 operons
Method: comparative genomics reconstruction; positions are relative to the first gene's start codon

Regulated operons:
- BLAHAN_02346-BLAHAN_02345-BLAHAN_02344. Site: ATGTATAATTATAAAT at -76 (score 5.7). Genes: BLAHAN_02346: hypothetical protein; BLAHAN_02345: hypothetical protein; BLAHAN_02344: hypothetical protein.
- argC-GNAT-argJ-argB. Site: ATGTATAATTATGCAA at -86 (score 5.7). Genes: argC (BLAHAN_03081): N-acetyl-gamma-glutamyl-phosphate reductase (EC 1.2.1.38); GNAT (BLAHAN_03080): Acetyltransferase, GNAT family (EC 2.3.1.-); argJ (BLAHAN_03079): Glutamate N-acetyltransferase (EC 2.3.1.35) / N-acetylglutamate synthase (EC 2.3.1.1); argB (BLAHAN_03078): Acetylglutamate kinase (EC 2.7.2.8).
- argG. Sites: ATGTATATTTATTCTA at -127 (score 4.7); TTGCATAATTATTTAT at -65 (score 4.8). Genes: argG (BLAHAN_01532): Argininosuccinate synthase (EC 6.3.4.5).

Biological process: Arginine biosynthesis
Effector: Arginine
Regulator family: ArgR
Regulator locus tag: BLAHAN_03033
Regulog: ArgR - Clostridia-3
